5,6,7,8-tetrahydromethanopterin hydro-lyase
EC 4.2.1.147
Class: Lyases > Carbon-oxygen lyases > Hydro-lyases
Systematic name: 5,6,7,8-tetrahydromethanopterin hydro-lyase (formaldehyde-adding, tetrahydromethanopterin-forming)
Also called: formaldehyde-activating enzyme

[Reaction]
5,6,7,8-tetrahydromethanopterin + formaldehyde = 5,10-methylenetetrahydromethanopterin + H2O

[Reactions in KEGG]
5,6,7,8-Tetrahydromethanopterin + Formaldehyde <=> 5,10-Methylenetetrahydromethanopterin + H2O (R08058)

[Substrates]
5,6,7,8-tetrahydromethanopterin; formaldehyde

[Products]
5,10-methylenetetrahydromethanopterin; H2O

[Pathways]
Methane metabolism (map00680)
Metabolic pathways (map01100)
Microbial metabolism in diverse environments (map01120)

[Comment]
Found in methylotrophic bacteria and methanogenic archaea.

[Orthologs]
5,6,7,8-tetrahydromethanopterin hydro-lyase (fae, K10713)
bifunctional enzyme Fae/Hps (fae-hps, K13812)

[History]
EC 4.2.1.147 created 2014

[References]
Vorholt JA et al. Novel formaldehyde-activating enzyme in Methylobacterium extorquens AM1 required for growth on methanol. J Bacteriol 182:6645-50 (2000) PMID:11073907
Acharya P et al. How an enzyme binds the C1 carrier tetrahydromethanopterin. Structure of the tetrahydromethanopterin-dependent formaldehyde-activating enzyme (Fae) from Methylobacterium extorquens AM1. J Biol Chem 280:13712-9 (2005) PMID:15632161
